Pathway figure: Stereoselective and Regioselective Synthesis of Heterocycles via Copper-Catalyzed Additions of Amine Derivatives and Alcohols to Alkenes
Paper: Stereoselective and Regioselective Synthesis of Heterocycles via Copper-Catalyzed Additions of Amine Derivatives and Alcohols to Alkenes. Sherry R. Chemler, et al. J Org Chem. ;82(21):11311-11325. PMC5782808, SF18

Caption: Catalytic diaminations were conducted with N-sulfonyl-2-allylanilines and unsaturated hydroxylamine derivatives using sulfonamides as exogenous amines and MnO2 as the stoichiometric oxidant ( and )., For the catalytic diastereoselective or racemic process, copper(2-ethylhexanoate)2 is the most efficient copper salt, MnO2 is the most efficient oxidant and the hindered pyridine, 2,6-di-tert-butyl-4-methylpyridine, is the most efficient base (this more soluble base reduces a hydroamination side product likely formed from proton-promoted cyclization). For N-sulfonyl-2-allylanilines, use of (t-BuO)2 can be a lower yielding replacement for MnO2 and K2CO3 or Cs2CO3 can be replacements for the pyridine base in some instances (). Under the catalytic conditions, diamination of N-tosyl-2-allylaniline occurred with concomitant formation of 31% of the sultam side product. Substrates functionalized with the hindered 3,5-di-tert-butyl-4-methoxyarylsulfonyl group or alkyl-sulfonamides could be used instead to discourage the carboamination pathway.
